Elp2: innate immunity interactions
Curated in InnateDB. Organism: Mus musculus.

Elp2 physically interacts with Jak1 (physical interaction). coimmunoprecipitation, myeloblast, myelocytic leukemia cell line, PMID 10954736; gst pull down, myeloblast, myelocytic leukemia cell line, PMID 10954736
Elp2 physically interacts with Jak2 (physical interaction). coimmunoprecipitation, myeloblast, myelocytic leukemia cell line, PMID 10954736
Elp2 physically interacts with Stat1 (physical interaction). gst pull down, myeloblast, myelocytic leukemia cell line, PMID 10954736
Elp2 physically interacts with Stat3 (physical interaction). gst pull down, myeloblast, myelocytic leukemia cell line, PMID 10954736; coimmunoprecipitation, myeloblast, myelocytic leukemia cell line, PMID 10954736
Elp2 physically interacts with Stat5b (physical interaction). gst pull down, lymphocyte, bone marrow cell line, PMID 10954736
Elp2 physically interacts with Tyk2 (physical interaction). coimmunoprecipitation, myeloblast, myelocytic leukemia cell line, PMID 10954736
STAT3 physically interacts with Elp2 (physical interaction). gst pull down, liver cancer cell, PMID 10954736